Type: small molecule
Organism: Homo sapiens

Targets:
[this small molecule] up-regulates Myoblast_fusion (phenotype) (indirect). PMID 20219869
[this small molecule] up-regulates Proliferation (phenotype) (indirect). PMID 20219869, PMID 3308494

Regulator: prostaglandin F2alpha
Identifier: CHEBI:15553